# ATP:NAD+ 2'-phosphotransferase
KEGG reaction R00104

Equation
ATP + NAD+ <=> ADP + NADP+

Compounds
* ATP (C00002, C10H16N5O13P3)
* NAD+ (C00003, C21H28N7O14P2)
* NADP+ (C00006, C21H29N7O17P3)
* ADP (C00008, C10H15N5O10P2)

Substrate-product pairs
* ATP / ADP (RC00002)
* NAD+ / NADP+ (RC00078)

Pathways
* Nicotinate and nicotinamide metabolism (map00760)
* Metabolic pathways (map01100)
* Biosynthesis of cofactors (map01240)

Enzymes
* NAD+ kinase (EC 2.7.1.23)

Orthologs
* NAD+ kinase (ppnK, NADK, K00858): human NADK2, NADK; budding yeast UTR1; Arabidopsis NADK2, NADK3, NADK1; E. coli nadK

Cross-references
* RHEA: 18632
